Complex: Brain-specific SWI/SNF ATP-dependent chromatin remodeling complex, ARID1A-SMARCA4 variant
Organism: Mus musculus
Complex Portal accession: CPX-1262
Also called: brain-specific BAF ATP-dependent chromatin remodeling complex; brain-specific SWI/SNF ATP-dependent chromatin remodelling complex; brain-specific SWI/SNF complex; brain-specific SWItch/Sucrose Non-Fermentable complex; brain-specific BAF complex; brain-specific BRG1-associated factors complex; brain-specific BRM-associated factors complex; brain-specific mSWI/SNF complex; bBAF complex

An ATP-dependent chromatin remodeling complex which is recruited to tissue- and lineage-specific promoters and enhancers of target genes and then alters chromatin structure. The precise process is undefined but the complex appears to reduce the superhelicity of the promoter region DNA around nucleosomes and may produce short DNA loops that are detached from the the nucleosomes, enabling access to the promoter region for a range of transcription factors and the pre-initiation complex (PIC). The complex also plays a role in double-strand break and nucleotide excision repair mechanisms and in the decatenation of newly replicated sister chromatids, a requirement for proper chromosome segregation during mitosis. Also targeted to chromatin by phosphatidylinositol-4,5-bisphosphate which promotes the complex binding to actin filaments. The complex additionally interacts with a range of nuclear receptors and the vitamin D receptor (Vdr, P48281) via Smarcd subunits. Regulates cell differentiation specifically in post-mitotic brain tissue. In this variant of the complex transcriptional repression is probably driven by the presence of the Arid1a subunit. The SWI/SNF complexes have been reported as consisting of 8 to 14 subunits. It is likely that the two ATPases, Smarca2/Brm (CPX-1261) and Smarca4/Brg1 (this complex) do not co-occur in the same complex. In contrast to the neuron-specific SWI/SNF complex the brain-specific SWI/SNF complex misses core subunit Smarcc1 (P97496) and alternative subunits Actl6a (Q9Z2N8), Smarcd1 (Q61466) or Smarcd3 (Q6P9Z1). May contain pBAF-specific subunit Pbrm1 (Baf180, Q8BSQ9). Mutations in several subunits affect tissue and developmental processes such as nervous system and cardiac development and maintenance of pluripotency resulting in tumorigenesis or the development of intellectual disorders.

Properties: MW approximately 2 MDa. May contain 2 instances of each subunit as calculated total MW for all subunits is approximately 1 MDa. While the complex is recruited to chromatin by lineage-specific transcription factors it also binds directly to the DNA via several of its subunits, such as Arid1a, Smarcb1 and Smarce1. Smarce1 also has DNA binding-bending activity.

Gene Ontology: regulation of G1/S transition of mitotic cell cycle (GO:2000045); positive regulation of double-strand break repair (GO:2000781); regulation of nucleotide-excision repair (GO:2000819); bBAF complex (GO:0140092); chromatin remodeling (GO:0006338); double-stranded DNA binding (GO:0003690); ATPase activity (GO:0016887); chromatin (GO:0000785); ATP binding (GO:0005524); regulation of mitotic metaphase/anaphase transition (GO:0030071); DNA binding, bending (GO:0008301); phosphatidylinositol-4,5-bisphosphate binding (GO:0005546); positive regulation of cell differentiation (GO:0045597); regulation of transcription from RNA polymerase II promoter (GO:0006357); regulation of G0 to G1 transition (GO:0070316); ATPase-dependent chromatin remodeler activity (GO:0140658)

Components:
- Arid1a (AT-rich interactive domain-containing protein 1A, UniProt A2BH40)
- Smarce1 (SWI/SNF-related matrix-associated actin-dependent regulator of chromatin subfamily E member 1, UniProt O54941)
- Actb (Actin, cytoplasmic 1, UniProt P60710)
- Smarca4 (SWI/SNF-related matrix-associated actin-dependent regulator of chromatin subfamily A member 4, UniProt Q3TKT4)
- Smarcc2 (SWI/SNF complex subunit SMARCC2, UniProt Q6PDG5)
- Smarcd2 (SWI/SNF-related matrix-associated actin-dependent regulator of chromatin subfamily D member 2, UniProt Q99JR8)
- Actl6b (Actin-like protein 6B, UniProt Q99MR0)
- Smarcb1 (SWI/SNF-related matrix-associated actin-dependent regulator of chromatin subfamily B member 1, UniProt Q9Z0H3)

EC: 3.6.4
Evidence: biological system reconstruction evidence based on inference from background scientific knowledge used in manual assertion (ECO:0005547)
References: PMID 11790558, PMID 18809673, PMID 23644491, PMID 11073988, PMID 9843504, PMID 28408647, PMID 10884406, PMID 9845365, PMID 12620226